RHEA:63708: a (7Z,10Z,13Z,16Z,19Z)-docosapentaenoyl derivative + 2 Fe(II)-[cytochrome b5] + O2 + 2 H(+) = a (4Z,7Z,10Z,13Z,16Z,19Z)-docosahexaenoyl derivative + 2 Fe(III)-[cytochrome b5] + 2 H2O

Left side:
- a (7Z,10Z,13Z,16Z,19Z)-docosapentaenoyl derivative [(7Z,10Z,13Z,16Z,19Z)-docosapentaenoyl derivative]: CHEBI:149499; formula C22H33OR, charge 0; SMILES *C(=O)CCCCC/C=C\C/C=C\C/C=C\C/C=C\C/C=C\CC
- O2 [dioxygen]: CHEBI:15379; formula O2, charge 0; SMILES O=O
- 2 x Fe(II)-[cytochrome b5]: GENERIC:10438; reactive part Fe(2+) (CHEBI:29033)
- 2 x H(+) [hydron]: CHEBI:15378; formula H, charge 1; SMILES [H+]
Right side:
- a (4Z,7Z,10Z,13Z,16Z,19Z)-docosahexaenoyl derivative [(4Z,7Z,10Z,13Z,16Z,19Z)-docosahexaenoyl derivative]: CHEBI:149500; formula C22H31OR, charge 0; SMILES *C(=O)CC/C=C\C/C=C\C/C=C\C/C=C\C/C=C\C/C=C\CC
- 2 x Fe(III)-[cytochrome b5]: GENERIC:10439; reactive part Fe(3+) (CHEBI:29034)
- 2 x H2O [water]: CHEBI:15377; formula H2O, charge 0; SMILES O
Reaction SMILES (left to right): *C(=O)CCCCC/C=C\C/C=C\C/C=C\C/C=C\C/C=C\CC.[Fe+2].[Fe+2].O=O.[H+].[H+]>>*C(=O)CC/C=C\C/C=C\C/C=C\C/C=C\C/C=C\C/C=C\CC.[Fe+3].[Fe+3].[H]O[H].[H]O[H]
Status: approved, chemically balanced.
General form of 2 reaction(s):
- a (7Z,10Z,13Z,16Z,19Z)-docosapentaenoyl-containing glycerolipid + 2 Fe(II)-[cytochrome b5] + O2 + 2 H(+) = a (4Z,7Z,10Z,13Z,16Z,19Z)-docosahexaenoyl-containing glycerolipid + 2 Fe(III)-[cytochrome b5] + 2 H2O (RHEA:46252)
- (7Z,10Z,13Z,16Z,19Z)-docosapentaenoyl-CoA + 2 Fe(II)-[cytochrome b5] + O2 + 2 H(+) = (4Z,7Z,10Z,13Z,16Z,19Z)-docosahexaenoyl-CoA + 2 Fe(III)-[cytochrome b5] + 2 H2O (RHEA:63652)

Literature: PMID:17291553, PMID:12911321, PMID:11397798
